Pathway: N(7)-methylguanine-tRNA biosynthesis
Organism: Debaryomyces hansenii (strain ATCC 36239 / CBS 767 / BCRC 21394 / JCM 1990 / NBRC 0083 / IGC 2968) (Yeast) (Torulaspora hansenii)

Class: tRNA modification

Member: tRNA (guanine-N(7)-)-methyltransferase, gene TRM8 (DEHA2B05258g), UniProt Q6BX78, EC 2.1.1.33
  guanosine(46) in tRNA + S-adenosyl-L-methionine = N(7)-methylguanosine(46) in tRNA + S-adenosyl-L-homocysteine [RHEA:42708]
  Location: Nucleus
  Evidence for the pathway: by sequence model
Member: tRNA (guanine-N(7)-)-methyltransferase non-catalytic subunit TRM82, gene TRM82 (DEHA2E17644g), UniProt Q6BP03
  Location: Nucleus
  Function: Required for the formation of N(7)-methylguanine at position 46 (m7G46) in tRNA. In the complex, it is required to stabilize and induce conformational changes of the catalytic subunit.
  Evidence for the pathway: by sequence model
